Reaction: 2-(1-hydroxyethyl)thiamine diphosphate = thiamine diphosphate + acetaldehyde
Mass and charge balanced.
Compounds:
- 2-(1-hydroxyethyl)thiamine diphosphate (MNXM1705; chebi:58939), C14H20N4O8P2S, charge -2, SMILES CC1=NC(N)=C(C[N+]2=C(C(C)O)SC(CCOP(=O)([O-])OP(=O)([O-])[O-])=C2C)C=N1
- thiamine diphosphate (MNXM256; chebi:58937), C12H16N4O7P2S, charge -2, SMILES CC1=NC(N)=C(C[N+]2=CSC(CCOP(=O)([O-])OP(=O)([O-])[O-])=C2C)C=N1
- acetaldehyde (MNXM75; chebi:15343), C2H4O, charge 0, SMILES CC=O

The same reaction in each source database:
- BiGG: Acetaldehyde + Thiamine diphosphate = 2-(alpha-Hydroxyethyl)thiamine diphosphate
- KEGG: Acetaldehyde + Thiamin diphosphate <=> 2-(alpha-Hydroxyethyl)thiamine diphosphate
- ModelSEED: TPP + Acetaldehyde = 2-Hydroxyethyl-ThPP
- ModelSEED: 2-Hydroxyethyl-ThPP = TPP + Acetaldehyde

Names: Pyruvate decarboxylase, chloroplast; Pyruvate decarboxylase; R00755; pyruvate decarboxylase, putative; R_R00755_m; R_R00755_p; pyruvate decarboxylase
EC numbers: 4.1.1.1 (pyruvate decarboxylase)
Source identifiers: BiGG PDC, BiGG PDCh, BiGG PDCm, KEGG R00755, ModelSEED rxn00544, ModelSEED rxn31364, ModelSEED rxn31365
MetaNetX MNXR102421
